Possible Homo sapiens genes, matched automatically to the figure's text: BRAF, EGF, PDK1, PTEN

Caption: Cytotoxic effect of flavonoids related to MAPK and PI3KAkt pathways. Flavonoids reduced cell proliferation by blocking Mitogen-activated protein kinase (MAPK). They are also capable to stimulate PI3KAkt expression which reduced tumer cell survival. Besides, flavonoids result in reduction of metastases by increasing pro-apoptic protein
Paper: Flavonoids: A treasure house of prospective pharmacological potentials. Hasin Hasnat, et al. Heliyon. 2024 Mar 30;10(6). PMC10944245, F9
Pathway figure: Cytotoxic effect of flavonoids related to MAPK and PI3KAkt pathways
